Particulate Matter (part 18 of 42)
Mus musculus, Comparative Toxicogenomics Database, MeSH D052638

- [Particulate Matter results in increased abundance of Nitrates] which results in increased expression of ITGB1 mRNA (PMID 35964746)
- [Particulate Matter results in increased abundance of Nitrates] which results in increased expression of ITGB3 mRNA (PMID 35964746)
- [Particulate Matter results in increased abundance of Nitrates] which results in increased expression of ITGB5 mRNA (PMID 35964746)
- [Air Pollutants results in increased abundance of Particulate Matter] which results in decreased expression of ITM2A mRNA (PMID 29883952)
- [Vehicle Emissions results in increased abundance of Particulate Matter] which results in decreased expression of ITPKB mRNA (PMID 31568751)
- [Vehicle Emissions results in increased abundance of Particulate Matter] which results in increased expression of ITPR1 mRNA (PMID 34429070)
- [Particulate Matter results in increased abundance of Nitrates] which results in increased expression of ITPR2 mRNA (PMID 35964746)
- [Air Pollutants results in increased abundance of Particulate Matter] which results in increased expression of ITPR3 mRNA (PMID 32579111)
- [Particulate Matter results in increased abundance of Nitrates] which results in increased expression of ITPR3 mRNA (PMID 35964746)
- [Air Pollutants results in increased abundance of Particulate Matter] which results in increased expression of JAG2 mRNA (PMID 32579111)
- Particulate Matter promotes the reaction [Ovalbumin results in increased phosphorylation of JAK1 protein] (PMID 32725971)
- [Air Pollutants results in increased abundance of Particulate Matter] which results in increased expression of JAK2 mRNA (PMID 30682754, 36008994)
- Particulate Matter promotes the reaction [Ovalbumin results in increased phosphorylation of JAK2 protein] (PMID 32725971)
- [Air Pollutants results in increased abundance of Particulate Matter] which results in increased expression of JAK3 mRNA (PMID 34416640)
- [Air Pollutants results in increased abundance of Particulate Matter] which results in decreased expression of JAKMIP1 mRNA (PMID 29883952)
- [Air Pollutants results in increased abundance of Particulate Matter] which results in increased expression of JAKMIP1 mRNA (PMID 32579111)
- [Particulate Matter results in increased abundance of Nitrates] which results in increased expression of JAKMIP1 mRNA (PMID 35964746)
- [Air Pollutants results in increased abundance of Particulate Matter] which results in decreased expression of JAM2 mRNA (PMID 36008994)
- [Particulate Matter results in increased abundance of Nitrates] which results in increased expression of JARID2 mRNA (PMID 35964746)
- [Air Pollutants results in increased abundance of Particulate Matter] which results in increased expression of JCHAIN mRNA (PMID 34416640)
- [Air Pollutants results in increased abundance of Particulate Matter] which results in increased expression of JKAMP mRNA (PMID 32579111)
- [Air Pollutants results in increased abundance of Particulate Matter] which results in increased expression of JPH3 mRNA (PMID 32579111)
- [Air Pollutants results in increased abundance of Particulate Matter] which results in increased expression of JPH4 mRNA (PMID 32579111)
- [Particulate Matter results in increased abundance of Nitrates] which results in increased expression of JPT2 mRNA (PMID 35964746)
- [Air Pollutants results in increased abundance of Particulate Matter] which results in decreased expression of JUN mRNA (PMID 20932730)
- [Air Pollutants results in increased abundance of Particulate Matter] which results in increased expression of JUN mRNA (PMID 30682754, 34331613)
- [Air Pollutants results in increased abundance of Particulate Matter] which results in increased expression of JUN protein (PMID 34331613)
- [Air Pollutants results in increased abundance of Particulate Matter] which results in increased expression of JUNB mRNA (PMID 36008994)
- [Air Pollutants results in increased abundance of Particulate Matter] which results in increased expression of JUP mRNA (PMID 32579111)
- [Particulate Matter results in increased abundance of Nitrates] which results in increased expression of KANSL2 mRNA (PMID 35964746)
- [Air Pollutants results in increased abundance of Particulate Matter] which results in increased expression of KAP mRNA (PMID 39002939)
- [Particulate Matter results in increased abundance of Nitrates] which results in increased expression of KARS1 mRNA (PMID 35964746)
- [Air Pollutants results in increased abundance of Particulate Matter] which results in increased expression of KAT6B mRNA (PMID 32579111)
- [Particulate Matter results in increased abundance of Nitrates] which results in increased expression of KAT7 mRNA (PMID 35964746)
- [Air Pollutants results in increased abundance of Particulate Matter] which results in increased expression of KATNB1 mRNA (PMID 32579111)
- [Air Pollutants results in increased abundance of Particulate Matter] which results in increased expression of KATNIP mRNA (PMID 32579111)
- [Air Pollutants results in increased abundance of Particulate Matter] which results in increased expression of KCNAB2 mRNA (PMID 32579111)
- [Air Pollutants results in increased abundance of Particulate Matter] which results in increased expression of KCNB1 mRNA (PMID 32579111)
- [Vehicle Emissions results in increased abundance of Particulate Matter] which results in increased expression of KCNB1 mRNA (PMID 36246901)
- [Air Pollutants results in increased abundance of Particulate Matter] which results in increased expression of KCNC1 mRNA (PMID 32579111)
- [Air Pollutants results in increased abundance of Particulate Matter] which results in increased expression of KCNC3 mRNA (PMID 32579111)
- [Air Pollutants results in increased abundance of Particulate Matter] which results in increased expression of KCNC4 mRNA (PMID 32579111)
- [Air Pollutants results in increased abundance of Particulate Matter] which results in increased expression of KCND1 mRNA (PMID 32579111)
- [Air Pollutants results in increased abundance of Particulate Matter] which results in decreased expression of KCND3 mRNA (PMID 29883952)
- [Air Pollutants results in increased abundance of Particulate Matter] which results in increased expression of KCNF1 mRNA (PMID 32579111, 34356074)
- [Air Pollutants results in increased abundance of Particulate Matter] which results in increased expression of KCNG1 mRNA (PMID 32579111)
- [Air Pollutants results in increased abundance of Particulate Matter] which results in increased expression of KCNH3 mRNA (PMID 32579111)
- [Air Pollutants results in increased abundance of Particulate Matter] which results in increased expression of KCNH4 mRNA (PMID 32579111)
- [Vehicle Emissions results in increased abundance of Particulate Matter] which results in increased expression of KCNH7 mRNA (PMID 34429070)
- [Air Pollutants results in increased abundance of Particulate Matter] which results in decreased expression of KCNJ11 mRNA (PMID 29883952)
- [Air Pollutants results in increased abundance of Particulate Matter] which results in increased expression of KCNJ11 mRNA (PMID 32579111)
- [Air Pollutants results in increased abundance of Particulate Matter] which results in decreased expression of KCNJ12 mRNA (PMID 29883952)
- [Air Pollutants results in increased abundance of Particulate Matter] which results in increased expression of KCNJ2 mRNA (PMID 32780721)
- [Air Pollutants results in increased abundance of Particulate Matter] which results in increased expression of KCNK9 mRNA (PMID 32579111)
- [Air Pollutants results in increased abundance of Particulate Matter] which affects the expression of KCNN3 mRNA (PMID 32636363)
- [Vehicle Emissions results in increased abundance of Particulate Matter] which results in decreased expression of KCNN4 mRNA (PMID 31568751)
- [Air Pollutants results in increased abundance of Particulate Matter] which results in increased expression of KCNT1 mRNA (PMID 32579111)
- [Air Pollutants results in increased abundance of Particulate Matter] which results in decreased expression of KCTD12 mRNA (PMID 29883952)
- [Air Pollutants results in increased abundance of Particulate Matter] which results in increased expression of KCTD2 mRNA (PMID 29883952)
- [Particulate Matter results in increased abundance of Nitrates] which results in increased expression of KCTD5 mRNA (PMID 35964746)
- [Particulate Matter results in increased abundance of Nitrates] which results in increased expression of KDELR2 mRNA (PMID 35964746)
- [Particulate Matter results in increased abundance of Nitrates] which results in increased expression of KDM1A mRNA (PMID 35964746)
- Acetylcysteine inhibits the reaction [[Vehicle Emissions results in increased abundance of Particulate Matter] which results in increased expression of KDM2A protein] (PMID 31551408)
- [Vehicle Emissions results in increased abundance of Particulate Matter] which results in increased expression of KDM2A protein (PMID 31551408)
- [Air Pollutants results in increased abundance of Particulate Matter] which results in increased expression of KDM4A mRNA (PMID 32579111)
- [Particulate Matter results in increased abundance of Nitrates] which results in increased expression of KDM4A mRNA (PMID 35964746)
- [Air Pollutants results in increased abundance of Particulate Matter] which results in increased expression of KDM4B mRNA (PMID 32579111)
- [Particulate Matter results in increased abundance of Nitrates] which results in increased expression of KDM4B mRNA (PMID 35964746)
- [Air Pollutants results in increased abundance of Particulate Matter] which results in increased expression of KDM5C mRNA (PMID 39180775)
- KDM5C protein inhibits the reaction [Particulate Matter results in decreased expression of SYN1 protein] (PMID 39180775)
- [Particulate Matter results in increased abundance of Nitrates] which results in increased expression of KDM5C mRNA (PMID 35964746)
- [Air Pollutants results in increased abundance of Particulate Matter] which results in decreased expression of KDM5D mRNA (PMID 39002939)
- [Air Pollutants results in increased abundance of Particulate Matter] which results in increased expression of KDM6A mRNA (PMID 39180775)
- KDM6A protein inhibits the reaction [Particulate Matter results in decreased expression of SYN1 protein] (PMID 39180775)
- Glutathione promotes the reaction [[Vehicle Emissions results in increased abundance of Particulate Matter] which results in decreased expression of KEAP1 protein] (PMID 38768936)
- GYY 4137 promotes the reaction [[Vehicle Emissions results in increased abundance of Particulate Matter] which results in decreased expression of KEAP1 protein] (PMID 38768936)
- [Particulate Matter results in increased abundance of Nitrates] which results in increased expression of KEAP1 mRNA (PMID 35964746)
- peoniflorin inhibits the reaction [Particulate Matter results in increased expression of KEAP1 protein] (PMID 38705442)
- [Vehicle Emissions results in increased abundance of Particulate Matter] which results in decreased expression of KEAP1 protein (PMID 38768936)
- [Vehicle Emissions results in increased abundance of Particulate Matter] which results in increased expression of KEAP1 protein (PMID 29709705)
- [Particulate Matter results in increased abundance of Nitrates] which results in increased expression of KHDRBS1 mRNA (PMID 35964746)
- [Particulate Matter results in increased abundance of Nitrates] which results in increased expression of KHK mRNA (PMID 35964746)
- [Air Pollutants results in increased abundance of Particulate Matter] which results in increased expression of KHSRP mRNA (PMID 32579111)
- [Particulate Matter results in increased abundance of Nitrates] which results in increased expression of KIDINS220 mRNA (PMID 35964746)
- [Air Pollutants results in increased abundance of Particulate Matter] which results in decreased expression of KIF11 mRNA (PMID 36008994, 38705039)
- [Air Pollutants results in increased abundance of Particulate Matter] which results in decreased expression of KIF14 mRNA (PMID 36008994)
- [Air Pollutants results in increased abundance of Particulate Matter] which results in decreased expression of KIF15 mRNA (PMID 36008994)
- [Air Pollutants results in increased abundance of Particulate Matter] which results in increased expression of KIF16B mRNA (PMID 29883952)
- [Air Pollutants results in increased abundance of Particulate Matter] which results in decreased expression of KIF18A mRNA (PMID 36008994)
- [Air Pollutants results in increased abundance of Particulate Matter] which results in decreased expression of KIF18B mRNA (PMID 36008994)
- [Air Pollutants results in increased abundance of Particulate Matter] which results in increased expression of KIF1A mRNA (PMID 32579111)
- [Air Pollutants results in increased abundance of Particulate Matter] which results in decreased expression of KIF20A mRNA (PMID 36008994)
- [Air Pollutants results in increased abundance of Particulate Matter] which results in increased expression of KIF20A mRNA (PMID 34356074)
- [Air Pollutants results in increased abundance of Particulate Matter] which results in decreased expression of KIF20B mRNA (PMID 36008994)
- [Air Pollutants results in increased abundance of Particulate Matter] which results in increased expression of KIF21B mRNA (PMID 32579111)
- [Air Pollutants results in increased abundance of Particulate Matter] which results in decreased expression of KIF22 mRNA (PMID 36008994)
- [Air Pollutants results in increased abundance of Particulate Matter] which results in decreased expression of KIF23 mRNA (PMID 36008994)
- [Particulate Matter results in increased abundance of Nitrates] which results in increased expression of KIF2A mRNA (PMID 35964746)
- [Air Pollutants results in increased abundance of Particulate Matter] which results in decreased expression of KIF2C mRNA (PMID 36008994)
- [Air Pollutants results in increased abundance of Particulate Matter] which results in increased expression of KIF3C mRNA (PMID 32579111)
- [Air Pollutants results in increased abundance of Particulate Matter] which results in decreased expression of KIF4 mRNA (PMID 36008994)
- [Air Pollutants results in increased abundance of Particulate Matter] which results in increased expression of KIRREL3 mRNA (PMID 32579111)
- [Vehicle Emissions results in increased abundance of Particulate Matter] which results in increased expression of KISS1R mRNA (PMID 36246901)
- [Vehicle Emissions results in increased abundance of Particulate Matter] which results in decreased expression of KITL mRNA (PMID 36246901)
- [Vehicle Emissions results in increased abundance of Particulate Matter] which results in increased expression of KITL mRNA (PMID 34429070)
- [Air Pollutants results in increased abundance of Particulate Matter] which results in increased expression of KL mRNA (PMID 32579111)
- [Particulate Matter results in increased abundance of Nitrates] which results in increased expression of KLC1 mRNA (PMID 35964746)
- [Air Pollutants results in increased abundance of Particulate Matter] which results in increased expression of KLC2 mRNA (PMID 32579111)
- [Air Pollutants results in increased abundance of Particulate Matter] which results in decreased expression of KLC4 mRNA (PMID 29883952)
- [Particulate Matter results in increased abundance of Nitrates] which results in increased expression of KLC4 mRNA (PMID 35964746)
- [Air Pollutants results in increased abundance of Particulate Matter] which results in increased expression of KLF13 mRNA (PMID 32579111)
- [Particulate Matter results in increased abundance of Nitrates] which results in increased expression of KLF16 mRNA (PMID 35964746)
- [Air Pollutants results in increased abundance of Particulate Matter] which results in increased expression of KLF2 mRNA (PMID 34327871)
- [Particulate Matter co-treated with Antigens, Dermatophagoides] results in increased expression of KLF2 mRNA (PMID 34051097)
- [Particulate Matter results in increased abundance of Nitrates] which results in increased expression of KLF2 mRNA (PMID 35964746)
- SIRT1 protein inhibits the reaction [Particulate Matter results in decreased expression of KLF2 protein] (PMID 22262770)
- [Vehicle Emissions results in increased abundance of Particulate Matter] which results in decreased expression of KLF6 mRNA (PMID 31568751)
- [Vehicle Emissions results in increased abundance of Particulate Matter] which results in increased expression of KLF6 mRNA (PMID 31568751)
- [Air Pollutants results in increased abundance of Particulate Matter] which results in increased expression of KLF7 mRNA (PMID 32579111, 36008994)
- [Particulate Matter results in increased abundance of Nitrates] which results in increased expression of KLHDC3 mRNA (PMID 35964746)
- [Air Pollutants results in increased abundance of Particulate Matter] which results in increased expression of KLHDC4 mRNA (PMID 29883952)
- [Air Pollutants results in increased abundance of Particulate Matter] which results in increased expression of KLHL26 mRNA (PMID 32579111)
- [Air Pollutants results in increased abundance of Particulate Matter] which results in increased expression of KLHL3 mRNA (PMID 32579111)
- [Air Pollutants results in increased abundance of Particulate Matter] which results in decreased expression of KLHL30 mRNA (PMID 36008994)
- [Air Pollutants results in increased abundance of Particulate Matter] which results in increased expression of KLHL34 mRNA (PMID 32579111)
- [Particulate Matter results in increased abundance of Nitrates] which results in increased expression of KLHL6 mRNA (PMID 35964746)
- [[Air Pollutants results in increased abundance of Particulate Matter] which co-treated with Ovalbumin] results in increased expression of KLK13 mRNA (PMID 32846909)
- [Air Pollutants results in increased abundance of Particulate Matter] which results in increased expression of KLK13 mRNA (PMID 32846909)
- [Air Pollutants results in increased abundance of Particulate Matter] which results in increased expression of KLK8 mRNA (PMID 32579111, 32846909)
- [[Air Pollutants results in increased abundance of Particulate Matter] which co-treated with Ovalbumin] results in increased expression of KLK9 mRNA (PMID 32846909)
- [Air Pollutants results in increased abundance of Particulate Matter] which results in increased expression of KLK9 mRNA (PMID 32846909)
- [Air Pollutants results in increased abundance of Particulate Matter] which results in decreased expression of KLRA14-PS mRNA (PMID 29883952)
- [Air Pollutants results in increased abundance of Particulate Matter] which results in increased expression of KLRA4 mRNA (PMID 34356074)
- [Air Pollutants results in increased abundance of Particulate Matter] which results in decreased expression of KLRC1 mRNA (PMID 34416640)
- [Air Pollutants results in increased abundance of Particulate Matter] which results in decreased expression of KLRC2 mRNA (PMID 29883952)
- [Particulate Matter results in increased abundance of Nitrates] which results in increased expression of KMO mRNA (PMID 35964746)
- [Air Pollutants results in increased abundance of Particulate Matter] which results in increased expression of KMT2B mRNA (PMID 32579111)
- [Particulate Matter results in increased abundance of Nitrates] which results in increased expression of KMT2B mRNA (PMID 35964746)
- [Air Pollutants results in increased abundance of Particulate Matter] which results in increased expression of KMT2D mRNA (PMID 32579111)
- [Air Pollutants results in increased abundance of Particulate Matter] which results in increased expression of KMT2E mRNA (PMID 32579111)
- [Air Pollutants results in increased abundance of Particulate Matter] which results in decreased expression of KNL1 mRNA (PMID 36008994)
- [Air Pollutants results in increased abundance of Particulate Matter] which results in decreased expression of KNSTRN mRNA (PMID 36008994)
- [Air Pollutants results in increased abundance of Particulate Matter] which results in decreased expression of KNTC1 mRNA (PMID 36008994)
- [Air Pollutants results in increased abundance of Particulate Matter] which results in increased expression of KNTC1 mRNA (PMID 34356074)
- [Particulate Matter results in increased abundance of Nitrates] which results in increased expression of KPNB1 mRNA (PMID 35964746)
- [Particulate Matter results in increased abundance of Nitrates] which results in increased expression of KRAS mRNA (PMID 35964746)
- [Air Pollutants results in increased abundance of Particulate Matter] which results in increased expression of KRBA1 mRNA (PMID 32579111)
- [Air Pollutants results in increased abundance of Particulate Matter] which results in decreased expression of KREMEN2 mRNA (PMID 29883952)
- [Air Pollutants results in increased abundance of Particulate Matter] which results in increased expression of KRI1 mRNA (PMID 32579111)
- [Air Pollutants results in increased abundance of Particulate Matter] which results in increased expression of KRT1 mRNA (PMID 32846909)
- Acetylcysteine inhibits the reaction [[Vehicle Emissions results in increased abundance of Particulate Matter] which results in increased expression of KRT10 protein] (PMID 31551408)
- [Air Pollutants results in increased abundance of Particulate Matter] which results in increased expression of KRT10 mRNA (PMID 32846909)
- [Vehicle Emissions results in increased abundance of Particulate Matter] which results in increased expression of KRT10 protein (PMID 31551408)
- [[Air Pollutants results in increased abundance of Particulate Matter] which co-treated with Ovalbumin] results in increased expression of KRT16 mRNA (PMID 32846909)
- [Air Pollutants results in increased abundance of Particulate Matter] which results in decreased expression of KRT18 mRNA (PMID 29883952)
- [Air Pollutants results in increased abundance of Particulate Matter] which results in increased expression of KRT19 mRNA (PMID 34356074)
- [[Air Pollutants results in increased abundance of Particulate Matter] which co-treated with Ovalbumin] results in increased expression of KRT6B mRNA (PMID 32846909)
- [Air Pollutants results in increased abundance of Particulate Matter] which results in decreased expression of KRT8 mRNA (PMID 32579111)
- [Air Pollutants results in increased abundance of Particulate Matter] which results in increased expression of KRT80 mRNA (PMID 34356074)
- [Air Pollutants results in increased abundance of Particulate Matter] which results in decreased expression of KRT83 mRNA (PMID 29883952)
- [Vehicle Emissions results in increased abundance of Particulate Matter] which results in increased expression of KRT83 mRNA (PMID 34609516)
- [Air Pollutants results in increased abundance of Particulate Matter] which results in increased expression of KRTAP21-1 mRNA (PMID 32846909)
- [Particulate Matter results in increased abundance of Nitrates] which results in increased expression of KRTCAP2 mRNA (PMID 35964746)
- [Air Pollutants results in increased abundance of Particulate Matter] which results in increased expression of L1CAM mRNA (PMID 32579111)
- [Air Pollutants results in increased abundance of Particulate Matter] which results in decreased expression of L3HYPDH mRNA (PMID 36008994)
- [Particulate Matter results in increased abundance of Nitrates] which results in increased expression of L3MBTL3 mRNA (PMID 35964746)
- [Air Pollutants results in increased abundance of Particulate Matter] which results in decreased expression of LAMA2 mRNA (PMID 32780721)
- [Air Pollutants results in increased abundance of Particulate Matter] which results in increased expression of LAMA5 mRNA (PMID 32579111)
- [Air Pollutants results in increased abundance of Particulate Matter] which results in decreased expression of LAMC1 mRNA (PMID 34416640)
- [Air Pollutants results in increased abundance of Particulate Matter] which results in increased expression of LAMC2 mRNA (PMID 29883952, 32579111)
- [Vehicle Emissions results in increased abundance of Particulate Matter] which results in increased expression of LAMC2 mRNA (PMID 34429070)
- [Particulate Matter results in increased abundance of Nitrates] which results in increased expression of LAMP1 mRNA (PMID 35964746)
- [Air Pollutants results in increased abundance of Particulate Matter] which results in increased expression of LAMP2 mRNA (PMID 32579111)
- [Particulate Matter results in increased abundance of Nitrates] which results in increased expression of LAMP2 mRNA (PMID 35964746)
- [Particulate Matter results in increased abundance of Nitrates] which results in increased expression of LAMTOR1 mRNA (PMID 35964746)
- [Particulate Matter results in increased abundance of Nitrates] which results in increased expression of LAMTOR2 mRNA (PMID 35964746)
- [Particulate Matter results in increased abundance of Nitrates] which results in increased expression of LAMTOR4 mRNA (PMID 35964746)
- [Particulate Matter results in increased abundance of Nitrates] which results in increased expression of LAMTOR5 mRNA (PMID 35964746)
- [Air Pollutants results in increased abundance of Particulate Matter] which results in increased expression of LAP3 mRNA (PMID 32579111)
- [Air Pollutants results in increased abundance of Particulate Matter] which results in increased expression of LAPTM4A mRNA (PMID 32579111)
- [Particulate Matter results in increased abundance of Nitrates] which results in increased expression of LAPTM5 mRNA (PMID 35964746)
- [Vehicle Emissions results in increased abundance of Particulate Matter] which affects the expression of LARP mRNA (PMID 36293318)
- [Air Pollutants results in increased abundance of Particulate Matter] which results in increased expression of LARP1 mRNA (PMID 32579111)
- [Particulate Matter results in increased abundance of Nitrates] which results in increased expression of LARP7 mRNA (PMID 35964746)
- [Air Pollutants results in increased abundance of Particulate Matter] which results in increased expression of LAT2 mRNA (PMID 32579111)
- [Particulate Matter results in increased abundance of Nitrates] which results in increased expression of LAT2 mRNA (PMID 35964746)
- [Particulate Matter results in increased abundance of Nitrates] which results in increased expression of LATS2 mRNA (PMID 35964746)
- [Particulate Matter results in increased abundance of Nitrates] which results in increased expression of LAX1 mRNA (PMID 35964746)
- [Particulate Matter results in increased abundance of Nitrates] which results in increased expression of LBH mRNA (PMID 35964746)
- [Air Pollutants results in increased abundance of Particulate Matter] which results in increased expression of LCE1A2 mRNA (PMID 32846909)
- [Air Pollutants results in increased abundance of Particulate Matter] which results in increased expression of LCE1B mRNA (PMID 32846909)
- [Air Pollutants results in increased abundance of Particulate Matter] which results in increased expression of LCE1C mRNA (PMID 32846909)
- [Air Pollutants results in increased abundance of Particulate Matter] which results in increased expression of LCE1D mRNA (PMID 32846909)
- [Air Pollutants results in increased abundance of Particulate Matter] which results in increased expression of LCE1E mRNA (PMID 32846909)
- [Air Pollutants results in increased abundance of Particulate Matter] which results in increased expression of LCE1F mRNA (PMID 32846909)
- [Air Pollutants results in increased abundance of Particulate Matter] which results in increased expression of LCE1G mRNA (PMID 32846909)
- [Air Pollutants results in increased abundance of Particulate Matter] which results in increased expression of LCE1H mRNA (PMID 32846909)
- [Air Pollutants results in increased abundance of Particulate Matter] which results in increased expression of LCE1I mRNA (PMID 32846909)
- [Air Pollutants results in increased abundance of Particulate Matter] which results in increased expression of LCE1K mRNA (PMID 32846909)
- [[Air Pollutants results in increased abundance of Particulate Matter] which co-treated with Ovalbumin] results in increased expression of LCE3A mRNA (PMID 32846909)
- [[Air Pollutants results in increased abundance of Particulate Matter] which co-treated with Ovalbumin] results in increased expression of LCE3B mRNA (PMID 32846909)
- [[Air Pollutants results in increased abundance of Particulate Matter] which co-treated with Ovalbumin] results in increased expression of LCE3E mRNA (PMID 32846909)
- [[Air Pollutants results in increased abundance of Particulate Matter] which co-treated with Ovalbumin] results in increased expression of LCE3F mRNA (PMID 32846909)
- [[Air Pollutants results in increased abundance of Particulate Matter] which co-treated with Ovalbumin] results in increased expression of LCN2 mRNA (PMID 32846909)
- [Air Pollutants results in increased abundance of Particulate Matter] which results in increased expression of LCN2 mRNA (PMID 30682754, 36008994)
- [lipopolysaccharide, E coli O55-B5 co-treated with Particulate Matter] results in increased expression of LCN2 mRNA (PMID 15522845)
- Particulate Matter promotes the reaction [lipopolysaccharide, E coli O55-B5 results in increased expression of LCN2 mRNA] (PMID 15522845)
- [Air Pollutants results in increased abundance of Particulate Matter] which results in decreased expression of LCN3 mRNA (PMID 29883952)
- [Air Pollutants results in increased abundance of Particulate Matter] which results in increased expression of LCN8 mRNA (PMID 32780721)
- [Particulate Matter results in increased abundance of Nitrates] which results in increased expression of LDAH mRNA (PMID 35964746)
- [Particulate Matter results in increased abundance of Nitrates] which results in increased expression of LDB1 mRNA (PMID 35964746)
